EC 4.1.1.49: phosphoenolpyruvate carboxykinase (ATP) (BRENDA) (part 2 of 4)
Reaction: ATP + oxaloacetate = ADP + phosphoenolpyruvate + CO2

Protein in Arabidopsis thaliana: ecotype Columbia [Rylott 2003]; PPCK2 (Q93VK0) (PPCK2 gene; ecotype Col0 and Landsberg erecta ecotype) [Chen 2008]; PCK1 (Q9T074), PCK2 (B5X574) [Rojas 2019]
Natural substrates and products in Arabidopsis thaliana: ATP + oxaloacetate <=> ADP + phosphoenolpyruvate + CO2 (key enzyme in the regulation of flux through the gluconeogenic pathway, gluconeogenic production of sugars from storage oil) [Rylott 2003]
Substrates and products in Arabidopsis thaliana: ATP + oxaloacetate <=> ADP + phosphoenolpyruvate + CO2 [Rylott 2003, Rojas 2019]; ADP + phosphoenolpyruvate + CO2 <=> ATP + oxaloacetate [Rojas 2019]
Metals and ions in Arabidopsis thaliana: Mn2+ (required. Highest activity is obtained at 1 mM Mn2+ in the absence of Mg2+, the presence of 0.5 mM Mg2+ decreases the activity by a factor 2) [Rojas 2019]
Activators (+) in Arabidopsis thaliana: NH4+, NO3- and K+ do not affect PPCK transcript abundance. Sucrose is required for the induction of PPCK2, but not PPCK1, by inorganic phosphate starvation [Chen 2008]; malate (50% activation at 2.6 mM, Hill coeficient 1.2. In presence of Mg2+, 50% activation at 2.1 mM, Hill coeficient 14.1) [Rojas 2019]
Inhibitors (-) in Arabidopsis thaliana: presence of inorganic phosphate strongly reduces expression of PPCK1 and PPCK2 transcripts [Chen 2008]; 2-oxoglutarate [Rojas 2019]; 3-phosphoglycerate [Rojas 2019]; citrate [Rojas 2019]; D-fructose 1,6-bisphosphate [Rojas 2019]; D-fructose 6-phosphate [Rojas 2019]; D-glucose 1-phosphate [Rojas 2019]; D-glucose 6-phosphate [Rojas 2019]; diphosphate [Rojas 2019]; fumarate [Rojas 2019]; L-glutamate [Rojas 2019]; N-phosphomethylglycine [Rojas 2019]; pyruvate [Rojas 2019]; shikimate [Rojas 2019]; succinate [Rojas 2019]; UDP [Rojas 2019]
IC50 in Arabidopsis thaliana: 1-3 mM for 2-oxoglutarate (Hill coefficient 1.7, pH 7, 30°C) [Rojas 2019]; 2.1 mM for citrate (Hill coefficient 1.4, pH 7, 30°C) [Rojas 2019]; 2.7 mM for diphosphate (Hill coefficient 1.1, pH 7, 30°C) [Rojas 2019]; 3.7 mM for diphosphate (Hill coefficient 1.5, pH 7, 30°C) [Rojas 2019]; 3.7 mM for citrate (Hill coefficient 1.4, pH 7, 30°C) [Rojas 2019]; 6.1 mM for N-phosphomethylglycine (Hill coefficient 0.8, pH 7, 30°C) [Rojas 2019]; 8 mM for UDP (Hill coefficient 0.8, pH 7, 30°C) [Rojas 2019]; 8.1 mM for D-glucose 6-phosphate (Hill coefficient 1.5, pH 7, 30°C) [Rojas 2019]; 8.6 mM for fumarate (Hill coefficient 1.7, pH 7, 30°C) [Rojas 2019]; 9.6 mM for fumarate (presence of Mg2+, Hill coefficient 1.9, pH 7, 30°C) [Rojas 2019]; 10 mM for fumarate (Hill coefficient 1.8, pH 7, 30°C) [Rojas 2019]; 10.3 mM for citrate (presence of Mg2+, Hill coefficient 1.5, pH 7, 30°C) [Rojas 2019]; 10.4 mM for shikimate (Hill coefficient 1.3, pH 7, 30°C) [Rojas 2019]; 11 mM for succinate (Hill coefficient 0.9, pH 7, 30°C) [Rojas 2019]; 11 mM for citrate (presence of Mg2+, Hill coefficient 2.3, pH 7, 30°C) [Rojas 2019]; 12.1 mM for succinate (Hill coefficient 1.4, pH 7, 30°C) [Rojas 2019]; 14.5 mM for succinate (presence of Mg2+, Hill coefficient 3.5, pH 7, 30°C) [Rojas 2019]; 15 mM for pyruvate (Hill coefficient 1.1, pH 7, 30°C) [Rojas 2019]; 16 mM for D-fructose 1,6-bisphosphate (Hill coefficient 1.2, pH 7, 30°C) [Rojas 2019]; 18 mM for succinate (presence of Mg2+, Hill coefficient 3.7, pH 7, 30°C) [Rojas 2019]; 19 mM for 2-oxoglutarate (presence of Mg2+, Hill coefficient 1.1, pH 7, 30°C) [Rojas 2019]; 21 mM for 3-phosphoglycerate (Hill coefficient 1.5, pH 7, 30°C) [Rojas 2019]; 21 mM for N-phosphomethylglycine (Hill coefficient 0.9, pH 7, 30°C) [Rojas 2019]; 26 mM for D-glucose 1-phosphate (Hill coefficient 1.5, pH 7, 30°C) [Rojas 2019]; 27 mM for D-fructose 6-phosphate (Hill coefficient 0.9, pH 7, 30°C) [Rojas 2019]; 27 mM for pyruvate (Hill coefficient 2.9, pH 7, 30°C) [Rojas 2019]; 32 mM for L-glutamate (Hill coefficient 0.9, pH 7, 30°C) [Rojas 2019]; 35 mM for 3-phosphoglycerate (Hill coefficient 0.9, pH 7, 30°C) [Rojas 2019]; 41 mM for 2-oxoglutarate (Hill coefficient 0.4, pH 7, 30°C) [Rojas 2019]; 43 mM for D-fructose 1,6-bisphosphate (Hill coefficient 0.8, pH 7, 30°C) [Rojas 2019]
KM in Arabidopsis thaliana: 0.018 mM for ATP (pH 7, 30°C) [Rojas 2019]; 0.039 mM for ADP (pH 7, 30°C) [Rojas 2019]; 0.072 mM for ATP (pH 7, 30°C) [Rojas 2019]; 0.079 mM for ADP (pH 7, 30°C) [Rojas 2019]; 0.1 mM for oxaloacetate (pH 7, 30°C) [Rojas 2019]; 0.23 mM for oxaloacetate (pH 7, 30°C) [Rojas 2019]; 3.7 mM for phosphoenolpyruvate (pH 7, 30°C) [Rojas 2019]; 3.8 mM for phosphoenolpyruvate (pH 7, 30°C) [Rojas 2019]
kcat/KM in Arabidopsis thaliana: 0.5 mM-1 s-1 for phosphoenolpyruvate (pH 7, 30°C) [Rojas 2019]; 1.1 mM-1 s-1 for phosphoenolpyruvate (pH 7, 30°C) [Rojas 2019]; 13 mM-1 s-1 for oxaloacetate (pH 7, 30°C) [Rojas 2019]; 25 mM-1 s-1 for ADP (pH 7, 30°C) [Rojas 2019]; 39 mM-1 s-1 for ATP (pH 7, 30°C) [Rojas 2019]; 82 mM-1 s-1 for oxaloacetate (pH 7, 30°C) [Rojas 2019]; 100 mM-1 s-1 for ADP (pH 7, 30°C) [Rojas 2019]; 370 mM-1 s-1 for ATP (pH 7, 30°C) [Rojas 2019]
Specific activity in Arabidopsis thaliana: 3 µmol/min/mg (pH 7, 30°C) [Rojas 2019]; 6 µmol/min/mg (pH 7, 30°C) [Rojas 2019]
Source tissue in Arabidopsis thaliana: cell culture [Chen 2008]; seedling [Chen 2008]
Subunits in Arabidopsis thaliana: hexamer (6 * 73500, calculated from sequence) [Rojas 2019]
Molecular weight in Arabidopsis thaliana: 440000 Da (gel filtraion) [Rojas 2019]
pH optimum in Arabidopsis thaliana: expression of the two PPCK genes and the phosphorylation state of PEPC are increased in response to increasing intracellular pH [Chen 2008]; 7 (both carboxylation and decarboxylation) [Rojas 2019]
pH range in Arabidopsis thaliana: 4-8 (ratio of the two values is pH-dependent and a calibration curve is constructed measuring the fluorescence of free BCECF over the pH range 4-8) [Chen 2008]
pI in Arabidopsis thaliana: 6.6 (calculated from sequence) [Rojas 2019]
Cloning in Arabidopsis thaliana: PCK1 gene [Rylott 2003]
Names used in Arabidopsis thaliana: ATP-dependent phosphoenolpyruvate carboxykinase [Rylott 2003]; PEPCK [Rylott 2003]; phosphoenolpyruvate carboxykinase [Rylott 2003]; PEPC kinase (PPCK1 and PPCK2 genes) [Chen 2008]; phosphoenolpyruvate carboxylase kinase [Chen 2008]; At4g37870 [Rojas 2019]; At5g65690 [Rojas 2019]; PCK1 [Rojas 2019]; PCK2 [Rojas 2019]; PEPCK1 [Rojas 2019]; PEPCK2 [Rojas 2019]

Protein in Escherichia coli: studied in [Krebs 1976, Krebs 1980, Lea 2001, Gokarn 2000, Delbaere 2004, Sudom 2003, Sudom 2001, Ravanal 2003]; pckA (P22259) [Matte 1996, Lee 2013]; pckA (P22259) (W3110 (KCTC 2223)) [Kwon 2008]
Reaction and mechanism in Escherichia coli: ATP + oxaloacetate = ADP + phosphoenolpyruvate + CO2 (sequential mechanism) [Krebs 1980]
Natural substrates and products in Escherichia coli: ATP + oxaloacetate <=> ADP + phosphoenolpyruvate + CO2 (gluconeogenesis and anaplerotic reactions) [Lea 2001]; ADP + phosphoenolpyruvate + CO2 <=> ATP + oxaloacetate (synthesis of oxaloacetate is a key step in the formation of four-carbon compounds, such as malate, fumarate, and succinate) [Gokarn 2000]; ATP + oxaloacetate <=> ADP + phosphoenolpyruvate + CO2 [Gokarn 2000, Sudom 2003, Ravanal 2003]; ATP + oxaloacetate <=> ADP + phosphoenolpyruvate + CO2 (first commmitted step of gluconeogenesis) [Delbaere 2004]; ATP + oxaloacetate <=> ADP + phosphoenolpyruvate + CO2 (critical gluconeogenic enzyme, catalyzes the first committed step in the diversion of tricarboxylic acid cycle intermediates towards gluconeogenesis) [Sudom 2001]; ADP + phosphoenolpyruvate + CO2 -> ATP + oxaloacetate [Lee 2013]
Substrates and products in Escherichia coli: ADP + phosphoenolpyruvate + CO2 -> ATP + oxaloacetate [Krebs 1976, Krebs 1980, Matte 1996, Kwon 2008]; ATP + oxaloacetate -> ADP + phosphoenolpyruvate + CO2 [Krebs 1980]; catalyzes an exchange reaction between C14O2 and the beta-carboxyl group of oxaloacetate [Krebs 1980]; ATP + oxaloacetate <=> ADP + phosphoenolpyruvate + CO2 [Lea 2001, Delbaere 2004, Sudom 2001]
Metals and ions in Escherichia coli: Mg2+ (activates) [Krebs 1976, Krebs 1980]; Mn2+ (activation) [Krebs 1976, Krebs 1980, Sudom 2003]; Mg2+ (Km: 0.09 mM) [Krebs 1980]; Mn2+ (absolute requirement) [Lea 2001]; Ca2+ (activation) [Sudom 2003]
Activators (+) in Escherichia coli: acetyl-CoA [Lee 2013]; L-fructose 1,6-bisphosphate [Lee 2013]
Inhibitors (-) in Escherichia coli: NADH [Krebs 1976]; D-fructose 1,6-bisphosphate [Lea 2001]; D-fructose 6-phosphate [Lea 2001]; dihydroxyacetone phosphate [Lea 2001]; Glycerate 3-phosphate [Lea 2001]; Mg2+ [Lea 2001]; oxalate (competitive inhibitor) [Delbaere 2004]; ATP (the presence of 9.6 mM ATP decreases 3folds the catalytic efficiency of the enzyme) [Lee 2013]
KM in Escherichia coli: 0.5 mM for phosphoenolpyruvate (in presence of Mn2+) [Krebs 1976]; 8 mM for phosphoenolpyruvate (in presence of Mg2+) [Krebs 1976]; 0.05 mM for ADP [Krebs 1980]; 0.06 mM for ATP [Krebs 1980]; 0.07 mM for phosphoenolpyruvate [Krebs 1980]; 0.67 mM for oxaloacetate [Krebs 1980]; 13 mM for CO2 (CO2 in form of HCO3-) [Krebs 1980]; 0.06 mM for phosphoenolpyruvate (at pH 7.0 and 37°C) [Lee 2013]
kcat in Escherichia coli: 0.67 s-1 for phosphoenolpyruvate (at pH 7.0 and 37°C) [Lee 2013]
kcat/KM in Escherichia coli: 11 mM-1 s-1 for phosphoenolpyruvate (at pH 7.0 and 37°C) [Lee 2013]
Localisation in Escherichia coli: cytosol [Lea 2001]
Variants in Escherichia coli: D269E (site-specific mutagenesis) [Sudom 2003]; deltaF409 (site-specific mutagenesis, deletion of Phe409) [Sudom 2003]; E508Q/E511Q (site-specific mutagenesis) [Sudom 2003]; F409A (site-specific mutagenesis) [Sudom 2003]; F413A (site-specific mutagenesis) [Sudom 2003]; R2S (site-specific mutagenesis) [Sudom 2003]; R396S (site-specific mutagenesis) [Sudom 2003]; R396TAA (site-specific mutagenesis, termination codon at position 396) [Sudom 2003]
Subunits in Escherichia coli: monomer (1 * 64000, SDS-PAGE) [Krebs 1976]; monomer [Ravanal 2003]
Molecular weight in Escherichia coli: 64000 Da (1 * 64000, SDS-PAGE) [Krebs 1976]; 65000 Da (equilibrium sedimentation under non-denaturing conditions, non-denaturing PAGE in presence of detergent, sucrose density gradient centrifugation) [Krebs 1976]
Thermal stability in Escherichia coli: 20-66 °C (in presence of phosphoenolpyruvate and MnCl2, 50% loss of enzyme activity at 66°C) [Ravanal 2003]
Crystal structure in Escherichia coli: three-dimensional crystal structure, enzyme possesses a mononucleotide-binding domain unique from other proteins having the P-loop motif [Matte 1996]; space group P2(1)2(1)2(1), a : 77.7 A, b : 89.7 A, c 93.8 A [Lea 2001]; crystals grown by hanging drop vapor diffusion, monoclinic space group C2, unit cell parameter a = 126.2 A, b = 95.2 A, c = 46.8 A, d = 95.2 A [Sudom 2003]; crystals grown by hanging drop vapor diffusion, ADP-ALF3-Mg2+ complex, monoclinic space group C2 with unit cell parameters a : 126.0 A, b : 95.8 A, c : 46.6 A, ADP-ALF3-Mg2+-pyruvate complex, monoclinic space group C2 with unit cell parameters a : 124.7 A, b : 94.2 A, c : 46.3 A [Sudom 2001]
Cloning in Escherichia coli: overexpressed [Lea 2001]; expressed in Escherichia coli ER2566 cells [Lee 2013]
Purification in Escherichia coli: Ni+ affinity column chromatography [Lee 2013]
Names used in Escherichia coli: PEPCK [Lea 2001, Sudom 2001]; phosphoenolpyruvate carboxykinase [Lea 2001, Delbaere 2004, Sudom 2003, Sudom 2001, Ravanal 2003, Kwon 2008]; PEP carboxylase [Gokarn 2000]; Phosphoenolpyruvate carboxylase [Gokarn 2000]; PPC [Gokarn 2000]; ATP-oxaloacetate carboxylase (transphosphorylating) [Delbaere 2004]; PCK [Delbaere 2004, Sudom 2003, Sudom 2001, Kwon 2008, Lee 2013]; phosphoenolpyruvate carboxykinase [ATP] [Sudom 2003]; ATP-dependent phosphoenolpyruvate(PEP)carboxykinase [Ravanal 2003]; phosphoenolpyruvate(PEP)carboxykinase (GTP/ATP:oxaloacetate carboxy-lyase (transphosphorylating)EC 4.1.1.32/49) [Ravanal 2003]

Protein in Leishmania major: LMJF_27_1810 (E9ADF9) [Sosa 2015]
Substrates and products in Leishmania major: ADP + phosphoenolpyruvate + CO2 <=> ATP + oxaloacetate [Sosa 2015]; ATP + oxaloacetate <=> ADP + phosphoenolpyruvate + CO2 [Sosa 2015]
Metals and ions in Leishmania major: Co2+ (may substitute for Mn2+) [Sosa 2015]; Mn2+ (preferred activator) [Sosa 2015]; absolute requirement for divalent cations, the most effective activator is Mn2+. Cation preference in decreasing order is Mn2+ = Co2+ >> Zn2+ > Ni2+ > Mg2+. Ca2+ and Cu2+ are completely ineffective [Sosa 2015]
KM in Leishmania major: 0.054 mM for ATP (wild-type, pH 7.4, 37°C) [Sosa 2015]; 0.09 mM for ADP (wild-type, pH 7.4, 37°C) [Sosa 2015]; 0.09 mM for oxaloacetate (wild-type, pH 7.4, 37°C) [Sosa 2015]; 0.09 mM for ATP (mutant Y180A, pH 7.4, 37°C) [Sosa 2015]; 0.09 mM for ATP (mutant Y180F, pH 7.4, 37°C) [Sosa 2015]; 0.1 mM for ADP (mutant Y180F, pH 7.4, 37°C) [Sosa 2015]; 0.15 mM for ATP (mutant H205Q, pH 7.4, 37°C) [Sosa 2015]; 0.17 mM for oxaloacetate (mutant Y180F, pH 7.4, 37°C) [Sosa 2015]; 0.21 mM for oxaloacetate (mutant H205Q, pH 7.4, 37°C) [Sosa 2015]; 0.29 mM for ADP (mutant Y180A, pH 7.4, 37°C) [Sosa 2015]; 0.41 mM for ADP (mutant H205Q, pH 7.4, 37°C) [Sosa 2015]; 0.43 mM for oxaloacetate (mutant Y180A, pH 7.4, 37°C) [Sosa 2015]; 0.59 mM for phosphoenolpyruvate (mutant Y180F, pH 7.4, 37°C) [Sosa 2015]; 0.9 mM for phosphoenolpyruvate (wild-type, pH 7.4, 37°C) [Sosa 2015]; 1.24 mM for phosphoenolpyruvate (mutant Y180A, pH 7.4, 37°C) [Sosa 2015]; 1.63 mM for phosphoenolpyruvate (mutant H205Q, pH 7.4, 37°C) [Sosa 2015]
kcat in Leishmania major: 0.67 s-1 for ADP (mutant H205Q, pH 7.4, 37°C) [Sosa 2015]; 0.7 s-1 for phosphoenolpyruvate (mutant H205Q, pH 7.4, 37°C) [Sosa 2015]; 2.66 s-1 for phosphoenolpyruvate (mutant Y180A, pH 7.4, 37°C) [Sosa 2015]; 3.18 s-1 for oxaloacetate (mutant Y180A, pH 7.4, 37°C) [Sosa 2015]; 3.22 s-1 for ADP (mutant Y180A, pH 7.4, 37°C) [Sosa 2015]; 3.86 s-1 for ATP (mutant H205Q, pH 7.4, 37°C) [Sosa 2015]; 3.93 s-1 for ATP (mutant Y180A, pH 7.4, 37°C) [Sosa 2015]; 4.41 s-1 for oxaloacetate (mutant H205Q, pH 7.4, 37°C) [Sosa 2015]; 6.75 s-1 for ATP (mutant Y180F, pH 7.4, 37°C) [Sosa 2015]; 9.07 s-1 for oxaloacetate (mutant Y180F, pH 7.4, 37°C) [Sosa 2015]; 29.8 s-1 for ADP (mutant Y180F, pH 7.4, 37°C) [Sosa 2015]; 37.78 s-1 for phosphoenolpyruvate (mutant Y180F, pH 7.4, 37°C) [Sosa 2015]; 48.09 s-1 for ATP (wild-type, pH 7.4, 37°C) [Sosa 2015]; 51.54 s-1 for oxaloacetate (wild-type, pH 7.4, 37°C) [Sosa 2015]; 65.52 s-1 for phosphoenolpyruvate (wild-type, pH 7.4, 37°C) [Sosa 2015]; 78.82 s-1 for ADP (wild-type, pH 7.4, 37°C) [Sosa 2015]
kcat/KM in Leishmania major: 0.43 mM-1 s-1 for phosphoenolpyruvate (mutant H205Q, pH 7.4, 37°C) [Sosa 2015]; 1.63 mM-1 s-1 for ADP (mutant H205Q, pH 7.4, 37°C) [Sosa 2015]; 2.15 mM-1 s-1 for phosphoenolpyruvate (mutant Y180A, pH 7.4, 37°C) [Sosa 2015]; 7.4 mM-1 s-1 for oxaloacetate (mutant Y180A, pH 7.4, 37°C) [Sosa 2015]; 11.1 mM-1 s-1 for ADP (mutant Y180A, pH 7.4, 37°C) [Sosa 2015]; 21 mM-1 s-1 for oxaloacetate (mutant H205Q, pH 7.4, 37°C) [Sosa 2015]; 26.3 mM-1 s-1 for ATP (mutant H205Q, pH 7.4, 37°C) [Sosa 2015]; 42.3 mM-1 s-1 for ATP (mutant Y180A, pH 7.4, 37°C) [Sosa 2015]; 54.6 mM-1 s-1 for oxaloacetate (mutant Y180F, pH 7.4, 37°C) [Sosa 2015]; 63.6 mM-1 s-1 for phosphoenolpyruvate (mutant Y180F, pH 7.4, 37°C) [Sosa 2015]; 72 mM-1 s-1 for phosphoenolpyruvate (wild-type, pH 7.4, 37°C) [Sosa 2015]; 72.6 mM-1 s-1 for ATP (mutant Y180F, pH 7.4, 37°C) [Sosa 2015]; 304 mM-1 s-1 for ADP (mutant Y180F, pH 7.4, 37°C) [Sosa 2015]; 573 mM-1 s-1 for oxaloacetate (wild-type, pH 7.4, 37°C) [Sosa 2015]; 876 mM-1 s-1 for ADP (wild-type, pH 7.4, 37°C) [Sosa 2015]; 891 mM-1 s-1 for ATP (wild-type, pH 7.4, 37°C) [Sosa 2015]
Specific activity in Leishmania major: 51.6 µmol/min/mg (formation of phosphoenolpyruvate, pH 7.4, 37°C) [Sosa 2015]; 69.6 µmol/min/mg (formation of oxaloacetate, pH 7.4, 37°C) [Sosa 2015]
Variants in Leishmania major: D241A (complete loss of activity) [Sosa 2015]; D242A (complete loss of activity) [Sosa 2015]; H205Q (mutation remarkably diminishes the activity, Km value for Mn2+ is 250fold increased) [Sosa 2015]; Y180A (10fold in crease in Km value of Mn2+) [Sosa 2015]; Y180F (2- and 8fold decrease in specific acitvity for the oxaloacetate- and phosphoenolpyruvate-forming reactions, respectively) [Sosa 2015]
Subunits in Leishmania major: dimer (2 * 59000, SDS-PAGE, recombinant His-tagged protein) [Sosa 2015]
Molecular weight in Leishmania major: 103000 Da (gel filtration) [Sosa 2015]
Crystal structure in Leishmania major: molecular modeling of structure [Sosa 2015]
Names used in Leishmania major: LMJF_27_1810 [Sosa 2015]

Protein in Trypanosoma cruzi: studied in [Urbina 1987, Linss 1993, Urbina 1990, Delbaere 2004]; Tul O strain [Cymeryng 1995]; PEPCK (P51058) [Trapani 2001]
Natural substrates and products in Trypanosoma cruzi: important regulatory function of the enzyme in the amino-acid catabolism of Trypanosoma cruzi [Urbina 1987, Urbina 1990]; central role in energy metabolism [Urbina 1990]; ATP + oxaloacetate <=> ADP + phosphoenolpyruvate + CO2 (first commmitted step of gluconeogenesis) [Delbaere 2004]; ATP + oxaloacetate <=> ADP + phosphoenolpyruvate + CO2 [Trapani 2001]
Substrates and products in Trypanosoma cruzi: ADP + phosphoenolpyruvate + CO2 -> ATP + oxaloacetate [Urbina 1987, Linss 1993, Urbina 1990, Cymeryng 1995]; ATP + oxaloacetate -> ADP + phosphoenolpyruvate + CO2 [Cymeryng 1995]; CTP + oxaloacetate -> CDP + phosphoenolpyruvate + CO2 (15% of the activity with ATP) [Cymeryng 1995]; GTP + oxaloacetate -> GDP + phosphoenolpyruvate + CO2 (52% of the activity with ATP) [Cymeryng 1995]; ITP + oxaloacetate -> IDP + phosphoenolpyruvate + CO2 (36% of the activity with ATP) [Cymeryng 1995]; CO2-exchange reaction with ATP, GTP, ITP, CTP, UTP and TTP [Cymeryng 1995]; TTP + oxaloacetate -> TDP + phosphoenolpyruvate + CO2 (16% of the activity with ATP) [Cymeryng 1995]; UTP + oxaloacetate -> UDP + phosphoenolpyruvate + CO2 (20% of the activity with ATP) [Cymeryng 1995]; ATP + oxaloacetate <=> ADP + phosphoenolpyruvate + CO2 [Delbaere 2004]
Metals and ions in Trypanosoma cruzi: Mn2+ (one Mn2+ is required for the activation of each 42000 Da subunit) [Urbina 1987]; Mn2+ (strictly dependent on) [Urbina 1987, Urbina 1990]; Co2+ (exchange reaction: Mn2+ is the most effective divalent cation activator followed by Cd2+ and Mg2+) [Cymeryng 1995]; Mg2+ (exchange reaction: MnCl2 is the most effective divalent cation activator followed by Cd2+ and Mg2+) [Cymeryng 1995]; Mn2+ (exchange reaction: Mn2+ is the most effective divalent cation activator followed by Cd2+ and Mg2+) [Cymeryng 1995]
Inhibitors (-) in Trypanosoma cruzi: DTNB [Urbina 1987]; p-chloromercuribenzoate [Urbina 1987, Cymeryng 1995]; 3-Mercaptopicolinic acid (specific to this enzyme) [Urbina 1990]; 5,5'-dithiobis(2-nitrobenzoate) [Cymeryng 1995]; Fluorescein mercuric acetate [Cymeryng 1995]; IDP (inhibits exchange reaction with ATP or GTP) [Cymeryng 1995]; o-Iodosobenzoate (0.5 mM, 50% inhibition) [Cymeryng 1995]; p-chloromercuribenzenesulfonate [Cymeryng 1995]; oxalate (competitive inhibitor) [Delbaere 2004]
Ki in Trypanosoma cruzi: 0.5 mM for o-Iodosobenzoate [Cymeryng 1995]
KM in Trypanosoma cruzi: 0.027 mM for oxaloacetate [Urbina 1987]; 0.039 mM for ADP (ADP in form of MgADP-) [Urbina 1987]; 0.36 mM for phosphoenolpyruvate [Urbina 1987]; 3.7 mM for CO2 (CO2 in form of HCO3-) [Urbina 1987]; 0.017 mM for ADP (ADP in form of MnADP-) [Cymeryng 1995]; 0.019 mM for ATP (exchange reaction) [Cymeryng 1995]; 0.019 mM for ATP (ATP in form of MnATP2-) [Cymeryng 1995]; 0.027 mM for ATP (ATP in form of MnATP2-) [Cymeryng 1995]; 0.035 mM for phosphoenolpyruvate [Cymeryng 1995]; 0.041 mM for oxaloacetate (exchange reaction) [Cymeryng 1995]; 0.044 mM for oxaloacetate [Cymeryng 1995]
Source tissue in Trypanosoma cruzi: epimastigote [Urbina 1987, Urbina 1990, Cymeryng 1995]
Subunits in Trypanosoma cruzi: dimer (2 * 42000, SDS-PAGE) [Urbina 1987]; x * 52500, calculation from nucleotide sequence [Linss 1993]; dimer [Trapani 2001]
Molecular weight in Trypanosoma cruzi: 42000 Da (2 * 42000, SDS-PAGE) [Urbina 1987]; 82000 Da (gel filtration) [Urbina 1987]; 52500 Da (x * 52500, calculation from nucleotide sequence) [Linss 1993]
pH optimum in Trypanosoma cruzi: 6.9 (carboxylation) [Urbina 1987]; 8 (decarboxylation) [Urbina 1987]
Crystal structure in Trypanosoma cruzi: sitting drop vapour diffusion, primitive orthorhombic crystals, space group P2(1)2(1)2(1), a : 65.97 A, b : 107.61 A, c : 179.08 A [Trapani 2001]
Cloning in Trypanosoma cruzi: expressed in Escherichia coli [Trapani 2001]
Application in Trypanosoma cruzi: medicine (Trypanosoma cruzi is the causative agent of Chagas' disease, enzyme is a good target for the development of new anti-chagasic drugs) [Trapani 2001]
Names used in Trypanosoma cruzi: ATP-oxaloacetate carboxylase (transphosphorylating) [Delbaere 2004]; PCK [Delbaere 2004]; phosphoenolpyruvate carboxykinase [Delbaere 2004, Trapani 2001]; ATP:oxaloacetate carboxylyase (transphosphorylating) [Trapani 2001]; PEPCK [Trapani 2001]

Protein in Anaerobiospirillum succiniciproducens: studied in [Podkovyrov 1993, Jabalquinto 2004, Bazaes 2007]; pckA (O09460) [Cotelesage 2005, Perez 2008]
Natural substrates and products in Anaerobiospirillum succiniciproducens: ADP + phosphoenolpyruvate + CO2 -> ? (catabolic CO2-fixing enzyme, important role in succinate formation) [Podkovyrov 1993]
Substrates and products in Anaerobiospirillum succiniciproducens: ADP + phosphoenolpyruvate + CO2 -> ATP + oxaloacetate [Podkovyrov 1993, Jabalquinto 2004, Perez 2008]; no activity with IDP, GDP, ITP and GTP [Podkovyrov 1993]; ATP + oxaloacetate <=> ADP + phosphoenolpyruvate + CO2 (for the Anaerobiospirillum succiniciproducens enzyme, at physiological concentrations of Mn2+ and Mg2+, the affinity for CO2 increases as the ATP/ADP ratio is increased in the assay medium. The results show that a high ATP/ADP ratio favors CO2 fixation by the PEP carboxykinase from Anaerobiospirillum succiniciproducens) [Bazaes 2007]; ADP + (E)-3-fluorophosphoenolpyruvate + CO2 -> ATP + 3-fluorooxaloacetate [Perez 2008]; ADP + (Z)-3-fluorophosphoenolpyruvate + CO2 -> ATP + 3-fluorooxaloacetate [Perez 2008]
Cofactors in Anaerobiospirillum succiniciproducens: ATP [Perez 2008]
Metals and ions in Anaerobiospirillum succiniciproducens: Co2+ (activates in presence of Mg2+) [Podkovyrov 1993]; Mg2+ (activates) [Podkovyrov 1993]; Mn2+ (activation) [Podkovyrov 1993]; Mn2+ (KM: 0.048 mM for wild-type enzyme, 0.038 mM for mutant enzyme H225E, 0.16 mM for mutant enzyme D263E) [Jabalquinto 2004]; Mg2+ [Bazaes 2007]; Mn2+ [Bazaes 2007]
Inhibitors (-) in Anaerobiospirillum succiniciproducens: p-chloromercuribenzoate [Podkovyrov 1993]
KM in Anaerobiospirillum succiniciproducens: 0.42 mM for ADP [Podkovyrov 1993]; 0.54 mM for phosphoenolpyruvate [Podkovyrov 1993]; 1.2 mM for oxaloacetate [Podkovyrov 1993]; 2.3 mM for ATP [Podkovyrov 1993]; 2.77 mM for CO2 (CO2 in form of NaHCO3) [Podkovyrov 1993]; 0.03 mM for CO2 (pH 6.5, 30°C, mutant enzyme D263E) [Jabalquinto 2004]; 0.03 mM for CO2 (CO2 in form of HCO3-) [Jabalquinto 2004]; 0.032 mM for ADP (pH 6.5, 30°C, mutant enzyme H225E) [Jabalquinto 2004]; 0.033 mM for CO2 (pH 6.5, 30°C, wild-type enzyme) [Jabalquinto 2004]; 0.033 mM for CO2 (CO2 in form of HCO3-) [Jabalquinto 2004]; 0.036 mM for CO2 (pH 6.5, 30°C, mutant enzyme H225E) [Jabalquinto 2004]; 0.036 mM for CO2 (CO2 in form of HCO3-) [Jabalquinto 2004]; 0.043 mM for ADP (pH 6.5, 30°C, mutant enzyme D263E) [Jabalquinto 2004]; 0.077 mM for ADP (pH 6.5, 30°C, wild-type enzyme) [Jabalquinto 2004]; 0.085 mM for phosphoenolpyruvate (pH 6.5, 30°C, mutant enzyme H225E) [Jabalquinto 2004]; 0.219 mM for phosphoenolpyruvate (pH 6.5, 30°C, wild-type enzyme) [Jabalquinto 2004]; 0.289 mM for phosphoenolpyruvate (pH 6.5, 30°C, mutant enzyme D263E) [Jabalquinto 2004]; 0.079 mM for oxaloacetate (condition: no ADP /Vmax: 3.27 micromol/min/mg) [Bazaes 2007]; 0.99 mM for oxaloacetate (condition: + 2 mM ADP /Vmax: 3.36 micromol/min/mg) [Bazaes 2007]; 1.9 mM for CO2 (condition: 0.1 mM Mn2+, 5 mM Mg2 /Vmax: 37 micromol/min/mg) [Bazaes 2007]; 8.4 mM for CO2 (condition: 4 mM Mn2+ /Vmax: 47 micromol/min/mg) [Bazaes 2007]; 0.0059 mM for (Z)-3-fluorophosphoenolpyruvate [Perez 2008]; 0.083 mM for phosphoenolpyruvate [Perez 2008]
kcat in Anaerobiospirillum succiniciproducens: 9.67 s-1 for phosphoenolpyruvate [Podkovyrov 1993]; 0.33 s-1 for (Z)-3-fluorophosphoenolpyruvate [Perez 2008]; 22 s-1 for phosphoenolpyruvate [Perez 2008]
Variants in Anaerobiospirillum succiniciproducens: D263E (16800fold reduction in maximal velocity compared to wild-type enzyme, KM-value for ADP is 1.8fold lower than wild-type value, KM-value for phosphoenolpyruvate is 1.3fold higher than wild-type value, KM-value for HCO3- is 1.1fold lower than wild-type value) [Jabalquinto 2004]; H225E (600fold reduction in maximal velocity compared to wild-type enzyme, KM-value for ADP is 2.4fold lower than wild-type value, KM-value for phosphoenolpyruvate is 2.6fold lower than wild-type value, KM-value for HCO3- is 1.1fold higher than wild-type value) [Jabalquinto 2004]
Subunits in Anaerobiospirillum succiniciproducens: monomer (1 * 58000, SDS-PAGE) [Podkovyrov 1993]
Molecular weight in Anaerobiospirillum succiniciproducens: 56000 Da (gel filtration) [Podkovyrov 1993]; 58000 Da (1 * 58000, SDS-PAGE) [Podkovyrov 1993]
pH stability in Anaerobiospirillum succiniciproducens: 4.5 (complete loss of activity below) [Podkovyrov 1993]; 5-9 (stable in the range) [Podkovyrov 1993]
Crystal structure in Anaerobiospirillum succiniciproducens: hanging drop vapor diffusion method. 2.2 A resolution crystal structure of the enzyme complexed with ATP, Mg2+, Mn2+ and the transition state analogue oxalate. 2.4 A resolution structure of the native enzyme. Unit cell dimensions of the enzyme complex: a = 194.87 A, b = 123.22 A, c = 48.46 A, alpha = beta = gamma = 90°C. Unit cell dimensions of the native enzyme: a = 129.66 A, b = 55.73 A, c = 139.4 A, alpha = 90°, beta = 93.77°, gamma = 90° [Cotelesage 2005]
Names used in Anaerobiospirillum succiniciproducens: PEP carboxykinase [Bazaes 2007, Perez 2008]; phosphoenolpyruvate carboxykinase [Bazaes 2007, Perez 2008]

References:
[Krebs 1976] Krebs, A.; Bridger, W.A. On the monomeric structure and proposed regulatory properties of phosphoenolpyruvate carboxykinase of Escherichia coli (1976), Can. J. Biochem., 54, 22-26.
[Krebs 1980] Krebs, A.; Bridger, W.A. The kinetic properties of phosphoenolpyruvate carboxykinase of Escherichia coli (1980), Can. J. Biochem., 58, 309-318.
[Urbina 1987] Urbina, J.A. The phosphoenolpyruvate carboxykinase of Trypanosoma (Schizotrypanum) cruzi epimastigotes: molecular, kinetic, and regulatory properties (1987), Arch. Biochem. Biophys., 258, 186-195.
[Linss 1993] Linss, J.; Goldenberg, S.; Urbina, J.A.; Amzel, L.M. Cloning and characterization of the gene encoding ATP-dependent phospho-enol-pyruvate carboxykinase in Trypanosoma cruzi: comparison of primary and predicted secondary structure with host GTP-dependent enzyme (1993), Gene, 136, 69-77.
[Urbina 1990] Urbina, J.A.; Orsono, C.E.; Rojas, A. Inhibition of phosphoenolpyruvate carboxykinase from Trypanosoma (Schizotrypanum) cruzi epimastigotes by 3-mercaptopicolinic acid: in vitro and in vivo studies (1990), Arch. Biochem. Biophys., 282, 91-99.
[Matte 1996] Matte, A.; Goldie, H.; Sweet, R.M.; Delbaere, L.T.J. Crystal structure of Escherichia coli phosphoenolpyruvate carboxykinase: a new structural family with the P-loop nucleoside triphosphate hydrolase fold (1996), J. Mol. Biol., 256, 126-143.
[Podkovyrov 1993] Podkovyrov, S.M.; Zeikus, J.G. Purification and characterization of phosphoenolpyruvate carboxykinase, a catabolic CO2-fixing enzyme, from Anaerobiospirillum succiniciproducens (1993), J. Gen. Microbiol., 139, 223-228.
[Cymeryng 1995] Cymeryng, C.; Cazzulo, J.J.; Cannata, J.J.B. Phosphoenolpyruvate carboxykinase from Trypanosoma cruzi. Purification and physicochemical and kinetic properties (1995), Mol. Biochem. Parasitol., 73, 91-101.
[Lea 2001] Lea, P.J.; Chen, Z.H.; Leegood, R.C.; Walker, R.P. Does phosphoenolpyruvate carboxykinase have a role in both amino acid and carbohydrate metabolism? (2001), Amino Acids, 20, 225-241.
[Gokarn 2000] Gokarn, R.R.; Eiteman, M.A.; Altman, E. Metabolic analysis of Escherichia coli in the presence and absence of the carboxylating enzymes phosphoenolpyruvate carboxylase and pyruvate carboxylase (2000), Appl. Environ. Microbiol., 66, 1844-1850.
[Delbaere 2004] Delbaere, L.T.J.; Sudom, A.M.; Prasad, L.; Leduc, Y.; Goldie, H. Structure/function studies of phosphoryl transfer by phosphoenolpyruvate carboxykinase (2004), Biochim. Biophys. Acta, 1697, 271-278.
[Sudom 2003] Sudom, A.; Walters, R.; Pastushok, L.; Goldie, D.; Prasad, L.; Delbaere, L.T.J.; Goldie, H. Mechanisms of activation of phosphoenolpyruvate carboxykinase from Escherichia coli by Ca2+ and of desensitization by trypsin (2003), J. Bacteriol., 185, 4233-4242.
[Trapani 2001] Trapani, S.; Linss, J.; Goldenberg, S.; Fischer, H.; Craievich, A.F.; Oliva, G. Crystal structure of the dimeric phosphoenolpyruvate carboxykinase (PEPCK) from Trypanosoma cruzi at 2 A resolution (2001), J. Mol. Biol., 313, 1059-1072.
[Sudom 2001] Sudom, A.M.; Prasad, L.; Goldie, H.; Delbaere, L.T. The phosphoryl-transfer mechanism of Escherichia coli phosphoenolpyruvate carboxykinase from the use of AlF(3) (2001), J. Mol. Biol., 314, 83-92.
[Ravanal 2003] Ravanal, M.C.; Goldie, H.; Cardemil, E. Thermal stability of phosphoenolpyruvate carboxykinases from Escherichia coli, Trypanosoma brucei, and Saccharomyces cerevisiae (2003), J. Protein Chem., 22, 311-315.
[Rylott 2003] Rylott, E.L.; Gilday, A.D.; Graham, I.A. The gluconeogenic enzyme phosphoenolpyruvate carboxykinase in Arabidopsis is essential for seedling establishment (2003), Plant Physiol., 131, 1834-1842.
[Jabalquinto 2004] Jabalquinto, A.M.; Gonzalez-Nilo, F.D.; Laivenieks, M.; Cabezas, M.; Zeikus, J.G.; Cardemil, E. Anaerobiospirillum succiniciproducens phosphoenolpyruvate carboxykinase. Mutagenesis at metal site 1 (2004), Biochimie, 86, 47-51.
[Cotelesage 2005] Cotelesage, J.J.; Prasad, L.; Zeikus, J.G.; Laivenieks, M.; Delbaere, L.T. Crystal structure of Anaerobiospirillum succiniciproducens PEP carboxykinase reveals an important active site loop (2005), Int. J. Biochem. Cell Biol., 37, 1829-1837.
[Bazaes 2007] Bazaes, S.; Toncio, M.; Laivenieks, M.; Zeikus, J.G.; Cardemil, E. Comparative kinetic effects of Mn (II), Mg (II) and the ATP/ADP ratio on phosphoenolpyruvate carboxykinases from Anaerobiospirillum succiniciproducens and Saccharomyces cerevisiae (2007), Protein J., 26, 265-269.
[Perez 2008] Perez, E.; Espinoza, R.; Laiveniekcs, M.; Cardemil, E. Stereochemistry of the carboxylation reaction catalyzed by the ATP-dependent phosphoenolpyruvate carboxykinases from Saccharomyces cerevisiae and Anaerobiospirillum succiniciproducens (2008), Biochimie, 90, 1685-1692.
[Kwon 2008] Kwon, Y.D.; Lee, S.Y.; Kim, P. A physiology study of Escherichia coli overexpressing phosphoenolpyruvate carboxykinase (2008), Biosci. Biotechnol. Biochem., 72, 1138-1141.
[Chen 2008] Chen, Z.H.; Jenkins, G.I.; Nimmo, H.G. pH and carbon supply control the expression of phosphoenolpyruvate carboxylase kinase genes in Arabidopsis thaliana (2008), Plant Cell Environ., 31, 1844-1850.
[Lee 2013] Lee, H.J.; Kim, H.J.; Seo, J.; Na, Y.A.; Lee, J.; Lee, J.Y.; Kim, P. Estimation of phosphoenolpyruvate carboxylation mediated by phosphoenolpyruvate carboxykinase (PCK) in engineered Escherichia coli having high ATP (2013), Enzyme Microb. Technol., 53, 13-17.
[Sosa 2015] Sosa, M.H.; Giordana, L.; Nowicki, C. Exploring biochemical and functional features of Leishmania major phosphoenolpyruvate carboxykinase (2015), Arch. Biochem. Biophys., 583, 120-129 .
[Rojas 2019] Rojas, B.E.; Hartman, M.D.; Figueroa, C.M.; Leaden, L.; Podesta, F.E.; Iglesias, A.A. Biochemical characterization of phosphoenolpyruvate carboxykinases from Arabidopsis thaliana (2019), Biochem. J., 476, 2939-2952.